iMM1415: Keratan sulfate biosynthesis
Organism: Mus musculus
59 reactions and 21 genes.

1. Beta-N-acetylglucosaminylglycopeptide beta-1,4-galactosyltransferase, Golgi
   Core4 g + 2 UDPgalactose => 2 H+ + Keratan sulfate II biosynthesis, precursor 1 + 2 UDP C9H11N2O12P2  (golgi apparatus)
   Genes: B4galt3 or B4galt2 or B4galt2 or B4galt1 or B4galt5

2. Beta-galactoside alpha-2,3-sialyltransferase
   CMP-N-acetylneuraminate + Keratan sulfate II biosynthesis, precursor 1 => CMP C9H12N3O8P + H+ + Keratan sulfate II boisynthesis, precursor 2  (golgi apparatus)
   Genes: St3gal4 or St3gal1 or St3gal2 or St3gal1

3. N-acetyllactosaminide beta-1,3-N-acetylglucosaminyltransferase, Golgi apparatus
   Keratan sulfate II boisynthesis, precursor 2 + UDP-N-acetyl-D-glucosamine => H+ + Keratan sulfate II biosynthesis, precursor 3 + UDP C9H11N2O12P2  (golgi apparatus)
   Genes: B3gnt4 or B3gnt2 or B4gat1 or 284208 or B3gnt8 or B3gnt7 or B3gnt8 or B3gnt2 or B3gnt3

4. Beta-N-acetylglucosaminylglycopeptide beta-1,4-galactosyltransferase, Golgi
   Keratan sulfate II biosynthesis, precursor 3 + UDPgalactose => H+ + Keratan sulfate II biosynthesis, precursor 4 + UDP C9H11N2O12P2  (golgi apparatus)
   Genes: B4galt5 or B4galt2 or B4galt3 or B4galt2 or B4galt1

5. N-acetyllactosaminide beta-1,3-N-acetylglucosaminyltransferase, Golgi apparatus
   Keratan sulfate II biosynthesis, precursor 4 + UDP-N-acetyl-D-glucosamine => H+ + Keratan sulfate II biosynthesis, precursor 5 + UDP C9H11N2O12P2  (golgi apparatus)
   Genes: B3gnt2 or B4gat1 or B3gnt2 or B3gnt8 or B3gnt7 or B3gnt8 or 284208 or B3gnt4 or B3gnt3

6. Galactose/N-acetylglucosamine 6-O-sulfotransferase, Golgi apparatus
   Keratan sulfate II biosynthesis, precursor 5 + 3'-Phosphoadenylyl sulfate => H+ + Keratan sulfate II biosynthesis, precursor 6 + Adenosine 3',5'-bisphosphate  (golgi apparatus)
   Genes: 23563 or Chst2 or 23563 or Chst4 or Chst5

7. Beta-N-acetylglucosaminylglycopeptide beta-1,4-galactosyltransferase, Golgi
   Keratan sulfate II biosynthesis, precursor 6 + UDPgalactose => H+ + Keratan sulfate II biosynthesis, precursor 7 + UDP C9H11N2O12P2  (golgi apparatus)
   Genes: B4galt3 or B4galt1 or B4galt2 or B4galt2 or B4galt5

8. N-acetyllactosaminide beta-1,3-N-acetylglucosaminyltransferase, Golgi apparatus
   Keratan sulfate II biosynthesis, precursor 7 + UDP-N-acetyl-D-glucosamine => H+ + Keratan sulfate II biosynthesis, precursor 8 + UDP C9H11N2O12P2  (golgi apparatus)
   Genes: B3gnt2 or B4gat1 or B3gnt2 or B3gnt8 or B3gnt7 or B3gnt8 or 284208 or B3gnt4 or B3gnt3

9. Galactose/N-acetylglucosamine 6-O-sulfotransferase, Golgi apparatus
   Keratan sulfate II biosynthesis, precursor 8 + 3'-Phosphoadenylyl sulfate => H+ + Keratan sulfate II biosynthesis, precursor 9 + Adenosine 3',5'-bisphosphate  (golgi apparatus)
   Genes: 23563 or Chst2 or 23563 or Chst4 or Chst5

10. Beta-N-acetylglucosaminylglycopeptide beta-1,4-galactosyltransferase, Golgi
   Keratan sulfate II biosynthesis, precursor 9 + UDPgalactose => H+ + Keratan sulfate II biosynthesis, precursor 10 + UDP C9H11N2O12P2  (golgi apparatus)
   Genes: B4galt3 or B4galt1 or B4galt2 or B4galt2 or B4galt5

11. Galactose/N-acetylglucosamine 6-O-sulfotransferase, Golgi apparatus
   Keratan sulfate II biosynthesis, precursor 10 + 3'-Phosphoadenylyl sulfate => H+ + Keratan sulfate II (core 4-linked) + Adenosine 3',5'-bisphosphate  (golgi apparatus)
   Genes: Chst1 or Chst3

12. Beta-galactoside alpha-2,3-sialyltransferase (core 2)
   CMP-N-acetylneuraminate + Core2 g => CMP C9H12N3O8P + H+ + Keratan sulfate II biosynthesis, precursor 1  (golgi apparatus)
   Genes: St3gal4 or St3gal1 or St3gal2 or St3gal1

13. Beta-N-acetylglucosaminylglycopeptide beta-1,4-galactosyltransferase, Golgi
   Keratan sulfate II biosynthesis, precursor 1 + UDPgalactose => H+ + Keratan sulfate II biosynthesis, precursor 2 + UDP C9H11N2O12P2  (golgi apparatus)
   Genes: B4galt3 or B4galt1 or B4galt2 or B4galt2 or B4galt5

14. N-acetyllactosaminide beta-1,3-N-acetylglucosaminyltransferase, Golgi apparatus
   Keratan sulfate II biosynthesis, precursor 2 + UDP-N-acetyl-D-glucosamine => H+ + Keratan sulfate II biosynthesis, precursor 3 + UDP C9H11N2O12P2  (golgi apparatus)
   Genes: B4gat1 or B3gnt2 or B3gnt7 or B3gnt8 or B3gnt8 or 284208 or B3gnt3 or B3gnt2 or B3gnt4

15. Beta-N-acetylglucosaminylglycopeptide beta-1,4-galactosyltransferase, Golgi
   Keratan sulfate II biosynthesis, precursor 3 + UDPgalactose => H+ + Keratan sulfate II biosynthesis, precursor 4 + UDP C9H11N2O12P2  (golgi apparatus)
   Genes: B4galt3 or B4galt1 or B4galt2 or B4galt2 or B4galt5

16. N-acetyllactosaminide beta-1,3-N-acetylglucosaminyltransferase, Golgi apparatus
   Keratan sulfate II biosynthesis, precursor 4 + UDP-N-acetyl-D-glucosamine => H+ + Keratan sulfate II biosynthesis, precursor 5 + UDP C9H11N2O12P2  (golgi apparatus)
   Genes: B3gnt4 or B3gnt8 or B4gat1 or 284208 or B3gnt8 or B3gnt7 or B3gnt3 or B3gnt2 or B3gnt2

17. Galactose/N-acetylglucosamine 6-O-sulfotransferase, Golgi apparatus
   Keratan sulfate II biosynthesis, precursor 5 + 3'-Phosphoadenylyl sulfate => H+ + Keratan sulfate II biosynthesis, precursor 6 + Adenosine 3',5'-bisphosphate  (golgi apparatus)
   Genes: 23563 or Chst2 or 23563 or Chst4 or Chst5

18. Beta-N-acetylglucosaminylglycopeptide beta-1,4-galactosyltransferase, Golgi
   Keratan sulfate II biosynthesis, precursor 6 + UDPgalactose => H+ + Keratan sulfate II biosynthesis, precursor 7 + UDP C9H11N2O12P2  (golgi apparatus)
   Genes: B4galt3 or B4galt1 or B4galt2 or B4galt2 or B4galt5

19. N-acetyllactosaminide beta-1,3-N-acetylglucosaminyltransferase, Golgi apparatus
   Keratan sulfate II biosynthesis, precursor 7 + UDP-N-acetyl-D-glucosamine => H+ + Keratan sulfate II biosynthesis, precursor 8 + UDP C9H11N2O12P2  (golgi apparatus)
   Genes: B3gnt3 or B4gat1 or B3gnt8 or B3gnt2 or B3gnt4 or B3gnt8 or B3gnt2 or B3gnt7 or 284208

20. Galactose/N-acetylglucosamine 6-O-sulfotransferase, Golgi apparatus
   Keratan sulfate II biosynthesis, precursor 8 + 3'-Phosphoadenylyl sulfate => H+ + Keratan sulfate II biosynthesis, precursor 9 + Adenosine 3',5'-bisphosphate  (golgi apparatus)
   Genes: 23563 or Chst2 or 23563 or Chst4 or Chst5

21. Beta-N-acetylglucosaminylglycopeptide beta-1,4-galactosyltransferase, Golgi
   Keratan sulfate II biosynthesis, precursor 9 + UDPgalactose => H+ + Keratan sulfate II biosynthesis, precursor 10 + UDP C9H11N2O12P2  (golgi apparatus)
   Genes: B4galt5 or B4galt1 or B4galt2 or B4galt2 or B4galt3

22. Galactose/N-acetylglucosamine 6-O-sulfotransferase, Golgi apparatus
   Keratan sulfate II biosynthesis, precursor 10 + 3'-Phosphoadenylyl sulfate => H+ + Keratan sulfate II (core 2-linked) + Adenosine 3',5'-bisphosphate  (golgi apparatus)
   Genes: Chst1 or Chst3

23. Beta-galactoside alpha-2,3-sialyltransferase (complex N-glycan)
   CMP-N-acetylneuraminate + {[galactosyl-(1,4)-N-Acetyl-glucosaminyl-(1,2)-mannosyl-(1,3)-],[N-acetyl-glucosaminyl-(1,2)-mannosyl-(1,6)-]mannosyl-(1,4)-N-acetyl-glucosaminyl-(1,4)-[fucosyl-(1,6)]-N-acetyl-glucosaminyl}asparagine => CMP C9H12N3O8P + H+ + Keratan sulfate I biosynthesis, precursor 1  (golgi apparatus)
   Genes: 6487 or 6487 or 6487 or 6487 or 6487 or 6487 or 6487 or 6487 or 6487 or 6487 or 6487

24. N-acetyllactosaminide beta-1,3-N-acetylglucosaminyltransferase, Golgi apparatus
   Keratan sulfate I biosynthesis, precursor 1 + UDP-N-acetyl-D-glucosamine => H+ + Keratan sulfate I biosynthesis, precursor 2 + UDP C9H11N2O12P2  (golgi apparatus)
   Genes: B4gat1 or B3gnt2 or B3gnt7 or B3gnt3 or B3gnt8 or 284208 or B3gnt8 or B3gnt2 or B3gnt4

25. Beta-N-acetylglucosaminylglycopeptide beta-1,4-galactosyltransferase, Golgi
   Keratan sulfate I biosynthesis, precursor 2 + UDPgalactose => H+ + Keratan sulfate I biosynthesis, precursor 3 + UDP C9H11N2O12P2  (golgi apparatus)
   Genes: B4galt3 or B4galt1 or B4galt2 or B4galt2 or B4galt5

26. N-acetyllactosaminide beta-1,3-N-acetylglucosaminyltransferase, Golgi apparatus
   Keratan sulfate I biosynthesis, precursor 3 + UDP-N-acetyl-D-glucosamine => H+ + Keratan sulfate I biosynthesis, precursor 4 + UDP C9H11N2O12P2  (golgi apparatus)
   Genes: B3gnt4 or B3gnt8 or B4gat1 or 284208 or B3gnt8 or B3gnt7 or B3gnt3 or B3gnt2 or B3gnt2

27. Galactose/N-acetylglucosamine 6-O-sulfotransferase, Golgi apparatus
   Keratan sulfate I biosynthesis, precursor 4 + 3'-Phosphoadenylyl sulfate => H+ + Keratan sulfate I biosynthesis, precursor 5 + Adenosine 3',5'-bisphosphate  (golgi apparatus)
   Genes: 23563 or Chst2 or 23563 or Chst4 or Chst5

28. Beta-N-acetylglucosaminylglycopeptide beta-1,4-galactosyltransferase, Golgi
   Keratan sulfate I biosynthesis, precursor 5 + UDPgalactose => H+ + Keratan sulfate I biosynthesis, precursor 6 + UDP C9H11N2O12P2  (golgi apparatus)
   Genes: B4galt2 or B4galt3 or B4galt1 or B4galt5 or B4galt2

29. N-acetyllactosaminide beta-1,3-N-acetylglucosaminyltransferase, Golgi apparatus
   Keratan sulfate I biosynthesis, precursor 6 + UDP-N-acetyl-D-glucosamine => H+ + Keratan sulfate I biosynthesis, precursor 7 + UDP C9H11N2O12P2  (golgi apparatus)
   Genes: B3gnt4 or B3gnt8 or B4gat1 or 284208 or B3gnt8 or B3gnt7 or B3gnt3 or B3gnt2 or B3gnt2

30. Galactose/N-acetylglucosamine 6-O-sulfotransferase, Golgi apparatus
   Keratan sulfate I biosynthesis, precursor 7 + 3'-Phosphoadenylyl sulfate => H+ + Keratan sulfate I biosynthesis, precursor 8 + Adenosine 3',5'-bisphosphate  (golgi apparatus)
   Genes: 23563 or Chst2 or 23563 or Chst4 or Chst5

31. Beta-N-acetylglucosaminylglycopeptide beta-1,4-galactosyltransferase, Golgi
   Keratan sulfate I biosynthesis, precursor 8 + UDPgalactose => H+ + Keratan sulfate I biosynthesis, precursor 9 + UDP C9H11N2O12P2  (golgi apparatus)
   Genes: B4galt3 or B4galt1 or B4galt2 or B4galt2 or B4galt5

32. N-acetyllactosaminide beta-1,3-N-acetylglucosaminyltransferase, Golgi apparatus
   Keratan sulfate I biosynthesis, precursor 9 + UDP-N-acetyl-D-glucosamine => H+ + Keratan sulfate I biosynthesis, precursor 10 + UDP C9H11N2O12P2  (golgi apparatus)
   Genes: B3gnt4 or B3gnt8 or B4gat1 or 284208 or B3gnt8 or B3gnt7 or B3gnt3 or B3gnt2 or B3gnt2

33. Galactose/N-acetylglucosamine 6-O-sulfotransferase, Golgi apparatus
   Keratan sulfate I biosynthesis, precursor 10 + 3'-Phosphoadenylyl sulfate => H+ + Keratan sulfate I biosynthesis, precursor 11 + Adenosine 3',5'-bisphosphate  (golgi apparatus)
   Genes: 23563 or Chst2 or 23563 or Chst4 or Chst5

34. Beta-N-acetylglucosaminylglycopeptide beta-1,4-galactosyltransferase, Golgi
   Keratan sulfate I biosynthesis, precursor 11 + UDPgalactose => H+ + Keratan sulfate I biosynthesis, precursor 12 + UDP C9H11N2O12P2  (golgi apparatus)
   Genes: B4galt3 or B4galt1 or B4galt2 or B4galt2 or B4galt5

35. N-acetyllactosaminide beta-1,3-N-acetylglucosaminyltransferase, Golgi apparatus
   Keratan sulfate I biosynthesis, precursor 12 + UDP-N-acetyl-D-glucosamine => H+ + Keratan sulfate I biosynthesis, precursor 13 + UDP C9H11N2O12P2  (golgi apparatus)
   Genes: B3gnt4 or B3gnt8 or B4gat1 or 284208 or B3gnt8 or B3gnt7 or B3gnt3 or B3gnt2 or B3gnt2

36. Galactose/N-acetylglucosamine 6-O-sulfotransferase, Golgi apparatus
   Keratan sulfate I biosynthesis, precursor 13 + 3'-Phosphoadenylyl sulfate => H+ + Keratan sulfate I biosynthesis, precursor 14 + Adenosine 3',5'-bisphosphate  (golgi apparatus)
   Genes: 23563 or Chst2 or 23563 or Chst4 or Chst5

37. Beta-N-acetylglucosaminylglycopeptide beta-1,4-galactosyltransferase, Golgi
   Keratan sulfate I biosynthesis, precursor 14 + UDPgalactose => H+ + Keratan sulfate I biosynthesis, precursor 15 + UDP C9H11N2O12P2  (golgi apparatus)
   Genes: B4galt5 or B4galt1 or B4galt3 or B4galt2 or B4galt2

38. N-acetyllactosaminide beta-1,3-N-acetylglucosaminyltransferase, Golgi apparatus
   Keratan sulfate I biosynthesis, precursor 15 + UDP-N-acetyl-D-glucosamine => H+ + Keratan sulfate I biosynthesis, precursor 16 + UDP C9H11N2O12P2  (golgi apparatus)
   Genes: 284208 or B3gnt4 or B3gnt3 or B3gnt8 or B3gnt2 or B3gnt8 or B3gnt2 or B4gat1 or B3gnt7

39. Galactose/N-acetylglucosamine 6-O-sulfotransferase, Golgi apparatus
   Keratan sulfate I biosynthesis, precursor 16 + 3'-Phosphoadenylyl sulfate => H+ + Keratan sulfate I biosynthesis, precursor 17 + Adenosine 3',5'-bisphosphate  (golgi apparatus)
   Genes: 23563 or Chst2 or 23563 or Chst4 or Chst5

40. Beta-N-acetylglucosaminylglycopeptide beta-1,4-galactosyltransferase, Golgi
   Keratan sulfate I biosynthesis, precursor 17 + UDPgalactose => H+ + Keratan sulfate I biosynthesis, precursor 18 + UDP C9H11N2O12P2  (golgi apparatus)
   Genes: B4galt3 or B4galt2 or B4galt2 or B4galt1 or B4galt5

41. N-acetyllactosaminide beta-1,3-N-acetylglucosaminyltransferase, Golgi apparatus
   Keratan sulfate I biosynthesis, precursor 18 + UDP-N-acetyl-D-glucosamine => H+ + Keratan sulfate I biosynthesis, precursor 19 + UDP C9H11N2O12P2  (golgi apparatus)
   Genes: B3gnt4 or B3gnt2 or B4gat1 or 284208 or B3gnt8 or B3gnt7 or B3gnt8 or B3gnt3 or B3gnt2

42. Galactose/N-acetylglucosamine 6-O-sulfotransferase, Golgi apparatus
   Keratan sulfate I biosynthesis, precursor 19 + 3'-Phosphoadenylyl sulfate => H+ + Keratan sulfate I biosynthesis, precursor 20 + Adenosine 3',5'-bisphosphate  (golgi apparatus)
   Genes: 23563 or Chst2 or 23563 or Chst4 or Chst5

43. Beta-N-acetylglucosaminylglycopeptide beta-1,4-galactosyltransferase, Golgi
   Keratan sulfate I biosynthesis, precursor 20 + UDPgalactose => H+ + Keratan sulfate I biosynthesis, precursor 21 + UDP C9H11N2O12P2  (golgi apparatus)
   Genes: B4galt3 or B4galt1 or B4galt2 or B4galt2 or B4galt5

44. N-acetyllactosaminide beta-1,3-N-acetylglucosaminyltransferase, Golgi apparatus
   Keratan sulfate I biosynthesis, precursor 21 + UDP-N-acetyl-D-glucosamine => H+ + Keratan sulfate I biosynthesis, precursor 22 + UDP C9H11N2O12P2  (golgi apparatus)
   Genes: B3gnt4 or B3gnt8 or B4gat1 or 284208 or B3gnt8 or B3gnt7 or B3gnt3 or B3gnt2 or B3gnt2

45. Galactose/N-acetylglucosamine 6-O-sulfotransferase, Golgi apparatus
   Keratan sulfate I biosynthesis, precursor 22 + 3'-Phosphoadenylyl sulfate => H+ + Keratan sulfate I biosynthesis, precursor 23 + Adenosine 3',5'-bisphosphate  (golgi apparatus)
   Genes: 23563 or Chst2 or 23563 or Chst4 or Chst5

46. Beta-N-acetylglucosaminylglycopeptide beta-1,4-galactosyltransferase, Golgi
   Keratan sulfate I biosynthesis, precursor 23 + UDPgalactose => H+ + Keratan sulfate I biosynthesis, precursor 24 + UDP C9H11N2O12P2  (golgi apparatus)
   Genes: B4galt3 or B4galt1 or B4galt2 or B4galt2 or B4galt5

47. N-acetyllactosaminide beta-1,3-N-acetylglucosaminyltransferase, Golgi apparatus
   Keratan sulfate I biosynthesis, precursor 24 + UDP-N-acetyl-D-glucosamine => H+ + Keratan sulfate I biosynthesis, precursor 25 + UDP C9H11N2O12P2  (golgi apparatus)
   Genes: B3gnt4 or B3gnt8 or B4gat1 or 284208 or B3gnt8 or B3gnt7 or B3gnt3 or B3gnt2 or B3gnt2

48. Galactose/N-acetylglucosamine 6-O-sulfotransferase, Golgi apparatus
   Keratan sulfate I biosynthesis, precursor 25 + 3'-Phosphoadenylyl sulfate => H+ + Keratan sulfate I biosynthesis, precursor 26 + Adenosine 3',5'-bisphosphate  (golgi apparatus)
   Genes: 23563 or Chst2 or 23563 or Chst4 or Chst5

49. Beta-N-acetylglucosaminylglycopeptide beta-1,4-galactosyltransferase, Golgi
   Keratan sulfate I biosynthesis, precursor 26 + UDPgalactose => H+ + Keratan sulfate I biosynthesis, precursor 27 + UDP C9H11N2O12P2  (golgi apparatus)
   Genes: B4galt3 or B4galt2 or B4galt2 or B4galt1 or B4galt5

50. N-acetyllactosaminide beta-1,3-N-acetylglucosaminyltransferase, Golgi apparatus
   Keratan sulfate I biosynthesis, precursor 27 + UDP-N-acetyl-D-glucosamine => H+ + Keratan sulfate I biosynthesis, precursor 28 + UDP C9H11N2O12P2  (golgi apparatus)
   Genes: B3gnt4 or B3gnt8 or B4gat1 or 284208 or B3gnt8 or B3gnt7 or B3gnt3 or B3gnt2 or B3gnt2

51. Galactose/N-acetylglucosamine 6-O-sulfotransferase, Golgi apparatus
   Keratan sulfate I biosynthesis, precursor 28 + 3'-Phosphoadenylyl sulfate => H+ + Keratan sulfate I biosynthesis, precursor 29 + Adenosine 3',5'-bisphosphate  (golgi apparatus)
   Genes: 23563 or Chst2 or Chst4 or Chst5 or 23563

52. Beta-N-acetylglucosaminylglycopeptide beta-1,4-galactosyltransferase, Golgi
   Keratan sulfate I biosynthesis, precursor 29 + UDPgalactose => H+ + Keratan sulfate I biosynthesis, precursor 30 + UDP C9H11N2O12P2  (golgi apparatus)
   Genes: B4galt3 or B4galt1 or B4galt2 or B4galt2 or B4galt5

53. N-acetyllactosaminide beta-1,3-N-acetylglucosaminyltransferase, Golgi apparatus
   Keratan sulfate I biosynthesis, precursor 30 + UDP-N-acetyl-D-glucosamine => H+ + Keratan sulfate I biosynthesis, precursor 31 + UDP C9H11N2O12P2  (golgi apparatus)
   Genes: B3gnt4 or B3gnt8 or B4gat1 or 284208 or B3gnt8 or B3gnt7 or B3gnt3 or B3gnt2 or B3gnt2

54. Galactose/N-acetylglucosamine 6-O-sulfotransferase, Golgi apparatus
   Keratan sulfate I biosynthesis, precursor 31 + 3'-Phosphoadenylyl sulfate => H+ + Keratan sulfate I biosynthesis, precursor 32 + Adenosine 3',5'-bisphosphate  (golgi apparatus)
   Genes: Chst5 or Chst4 or 23563 or 23563 or Chst2

55. Beta-N-acetylglucosaminylglycopeptide beta-1,4-galactosyltransferase, Golgi
   Keratan sulfate I biosynthesis, precursor 32 + UDPgalactose => H+ + Keratan sulfate I biosynthesis, precursor 33 + UDP C9H11N2O12P2  (golgi apparatus)
   Genes: B4galt3 or B4galt1 or B4galt2 or B4galt2 or B4galt5

56. N-acetyllactosaminide beta-1,3-N-acetylglucosaminyltransferase, Golgi apparatus
   Keratan sulfate I biosynthesis, precursor 33 + UDP-N-acetyl-D-glucosamine => H+ + Keratan sulfate I biosynthesis, precursor 34 + UDP C9H11N2O12P2  (golgi apparatus)
   Genes: B3gnt4 or B3gnt8 or B4gat1 or 284208 or B3gnt8 or B3gnt7 or B3gnt3 or B3gnt2 or B3gnt2

57. Galactose/N-acetylglucosamine 6-O-sulfotransferase, Golgi apparatus
   Keratan sulfate I biosynthesis, precursor 34 + 3'-Phosphoadenylyl sulfate => H+ + Keratan sulfate I biosynthesis, precursor 35 + Adenosine 3',5'-bisphosphate  (golgi apparatus)
   Genes: 23563 or Chst2 or 23563 or Chst4 or Chst5

58. Beta-N-acetylglucosaminylglycopeptide beta-1,4-galactosyltransferase, Golgi
   Keratan sulfate I biosynthesis, precursor 35 + UDPgalactose => H+ + Keratan sulfate I biosynthesis, precursor 36 + UDP C9H11N2O12P2  (golgi apparatus)
   Genes: B4galt3 or B4galt2 or B4galt2 or B4galt1 or B4galt5

59. Galactose/N-acetylglucosamine 6-O-sulfotransferase, Golgi apparatus
   Keratan sulfate I biosynthesis, precursor 36 + 3'-Phosphoadenylyl sulfate => H+ + Keratan sulfate I + Adenosine 3',5'-bisphosphate  (golgi apparatus)
   Genes: Chst1 or Chst3

Genes: B3gnt4, B3gnt2, B4gat1, 284208, B3gnt8, B3gnt7, B3gnt3, B4galt5, B4galt1, B4galt3, B4galt2, St3gal4, St3gal1, St3gal2, 23563, Chst2, Chst4, Chst5, 6487, Chst1, Chst3